Text mining of the figure suggests these Mus musculus genes: Tgfb3, Ad, Smad4, Smad2, Smad3, Smad7

Caption: Schematic diagram summarizing available information obtained using animal models to investigate the role of TGF-β signaling in wound healing. The basic components of the TGF-β signaling pathway shown in are used here as a background to illustrate the phenotypic differences observed from manipulating the specific components in wound-healing studies. See text sections and Genetic manipulation of TGF-β signaling in wound healing for a detailed account of the signaling components manipulated and the specific effects on the wound-healing outcome. To see this illustration in color, the reader is referred to the web version of this article at www.liebertpub.com/wound
Paper: Transforming Growth Factor Beta Signaling in Cutaneous Wound Healing: Lessons Learned from Animal Studies. Kenneth W. Finnson, et al. Adv Wound Care (New Rochelle). 2013 Jun;2(5):225-237. PMC3676658, F3
Pathway figure: Schematic diagram summarizing available information obtained using animal models to investigate the role of TGFB signaling in wound healing
